EC 5.6.1.7: chaperonin ATPase (part 2 of 2)

Reaction catalysed:
- ATP + H2O + an unfolded polypeptide = ADP + phosphate + a folded polypeptide
Other names: chaperonin
Comments:
- Multisubunit proteins with 2x7 (Type I, in most cells) or 2x8 (Type II, in Archaea) ATP-binding sites involved in maintaining an unfolded polypeptide structure before folding or entry into mitochondria and chloroplasts.
- Molecular masses of subunits ranges from 10-90 kDa.
- They are a subclass of molecular chaperones that are related to EC 5.6.1.5.
- Formerly EC 3.6.4.9.
Class: Isomerases (EC 5.-.-.-) > Isomerases altering macromolecular conformation (EC 5.6.-.-) > Enzymes altering polypeptide conformation or assembly (EC 5.6.1.-)
Cofactors recorded on its proteins: K(+) (1)

- Listeria innocua serovar 6a (strain ATCC BAA-680 / CLIP 11262): groEL (Q929V0)
- Listeria monocytogenes serotype 4a (strain HCC23): groEL (B8DH59)
- Listeria monocytogenes serotype 4b (strain CLIP80459): groEL (C1KX21)
- Listeria monocytogenes serotype 4b (strain F2365): groEL (Q71XU6)
- Listeria monocytogenes serovar 1/2a (strain ATCC BAA-679 / EGD-e): groEL (Q9AGE6)
- Listeria welshimeri serovar 6b (strain ATCC 35897 / DSM 20650 / CCUG 15529 / CIP 8149 / NCTC 11857 / SLCC 5334 / V8): groEL (A0AKH5)
- Lysinibacillus sphaericus (strain C3-41): groEL (B1HT15)
- Macrococcoides caseolyticum (strain JCSC5402) (Macrococcus caseolyticus): groEL (B9E899)
- Magnetococcus marinus (strain ATCC BAA-1437 / JCM 17883 / MC-1): groEL (A0L4C9)
- Malacoplasma penetrans (strain HF-2) (Mycoplasma penetrans): groEL (Q8CXQ7)
- Mannheimia succiniciproducens (strain KCTC 0769BP / MBEL55E): groEL (Q65VE4)
- Maricaulis maris (strain MCS10) (Caulobacter maris): groEL (Q0AS40)
- Marinobacter nauticus (strain ATCC 700491 / DSM 11845 / VT8) (Marinobacter aquaeolei): groEL (A1U292)
- Marinomonas sp. (strain MWYL1): groEL (A6VWY0)
- Mesocricetus auratus (Golden hamster): HSPD1 (P86206)
- Mesorhizobium japonicum (strain LMG 29417 / CECT 9101 / MAFF 303099) (Mesorhizobium loti (strain MAFF 303099)): groEL1 (Q98IV5), groEL2 (Q98IH9), groEL3 (Q98AX9), groEL4 (Q983S4), groEL5 (Q981J9)
- Methanocaldococcus jannaschii (strain ATCC 43067 / DSM 2661 / JAL-1 / JCM 10045 / NBRC 100440) (Methanococcus jannaschii): ths (Q58405)
- Methanococcus maripaludis (strain DSM 14266 / JCM 13030 / NBRC 101832 / S2 / LL): hsp60 (Q6LX38)
- Methanococcus vannielii (strain ATCC 35089 / DSM 1224 / JCM 13029 / OCM 148 / SB): groEL (A6UNR2)
- Methanopyrus kandleri (strain AV19 / DSM 6324 / JCM 9639 / NBRC 100938): ths (P50016)
- Methanoregula boonei (strain DSM 21154 / JCM 14090 / 6A8): groEL (A7I798)
- Methanosarcina acetivorans (strain ATCC 35395 / DSM 2834 / JCM 12185 / C2A): groEL (Q8TGX7)
- Methanosarcina barkeri (strain Fusaro / DSM 804): groEL (Q46CA1)
- Methanosarcina mazei (strain ATCC BAA-159 / DSM 3647 / Goe1 / Go1 / JCM 11833 / OCM 88) (Methanosarcina frisia): groEL (Q8PW06)
- Methanospirillum hungatei JF-1 (strain ATCC 27890 / DSM 864 / NBRC 100397 / JF-1): groEL (Q2FPN5)
- Methanothermobacter thermautotrophicus (strain ATCC 29096 / DSM 1053 / JCM 10044 / NBRC 100330 / Delta H) (Methanobacterium thermoautotrophicum): thsA (O26320), thsB (O26885)
- Methanothermococcus thermolithotrophicus (Methanococcus thermolithotrophicus): ths (O93624)
- Methylacidiphilum infernorum (isolate V4) (Methylokorus infernorum (strain V4)): groEL (B3DZP5)
- Methylibium petroleiphilum (strain ATCC BAA-1232 / LMG 22953 / PM1): groEL (A2SCV1)
- Methylobacillus flagellatus (strain ATCC 51484 / DSM 6875 / VKM B-1610 / KT): groEL (Q1H4F2)
- Methylobacterium radiotolerans (strain ATCC 27329 / DSM 1819 / JCM 2831 / NBRC 15690 / NCIMB 10815 / 0-1): groEL (B1LVA0)
- Methylocella silvestris (strain DSM 15510 / CIP 108128 / LMG 27833 / NCIMB 13906 / BL2): groEL (B8ER20)
- Methylococcus capsulatus (strain ATCC 33009 / NCIMB 11132 / Bath): groEL1 (Q60AY0), groEL2 (Q607Q3), groEL3 (Q7WZ32)
- Methylorubrum populi (strain ATCC BAA-705 / NCIMB 13946 / BJ001) (Methylobacterium populi): groEL (B1ZAU5)
- Methylovorus sp. (strain SS1 / DSM 11726): groEL (Q9WWL4)
- Moorella thermoacetica (strain ATCC 39073 / JCM 9320): groEL1 (Q2RL13), groEL2 (Q2RGL8)
- Mus musculus (Mouse): Hspd1 (P63038)
- Mycobacterium asiaticum: groEL (Q48884)
- Mycobacterium avium: groEL (Q48900)
- Mycobacterium avium (strain 104): groEL1 (A0QKR2), groEL2 (A0QLP6)
- Mycobacterium bovis (strain ATCC BAA-935 / AF2122/97): groEL1 (P0A519), groEL2 (P0A521)
- Mycobacterium bovis (strain BCG / Pasteur 1173P2): groEL1 (A1KPA8), groEL2 (A1KFR2)
- Mycobacterium gastri: groEL (Q49373)
- Mycobacterium genavense: groEL (Q49374)
- Mycobacterium gordonae: groEL (Q49375)
- Mycobacterium intracellulare: groEL (Q49564)
- Mycobacterium kansasii: groEL (Q49594)
- Mycobacterium leprae (strain TN): groEL1 (P37578), groEL2 (P09239)
- Mycobacterium malmoense: groEL (Q50212)
- Mycobacterium marinum: groEL (Q50220)
- Mycobacterium scrofulaceum: groEL (Q50382)
- Mycobacterium shimoidei: groEL (Q50383)
- Mycobacterium sp. (strain JLS): groEL1 (A3PVQ7), groEL2 (A3PU33)
- Mycobacterium sp. (strain KMS): groEL1 (A1UC26), groEL2 (A1UAH8)
- Mycobacterium sp. (strain MCS): groEL1 (Q1BCW7), groEL2 (Q1BEF6)
- Mycobacterium tuberculosis (strain ATCC 25177 / H37Ra): groEL1 (A5U892), groEL2 (A5TZG6)
- Mycobacterium tuberculosis (strain ATCC 25618 / H37Rv): groEL1 (P9WPE9), groEL2 (P9WPE7)
- Mycobacterium tuberculosis (strain CDC 1551 / Oshkosh): groEL1 (P9WPE8), groEL2 (P9WPE6)
- Mycobacterium ulcerans: groEL (Q50826)
- Mycobacterium ulcerans (strain Agy99): groEL1 (A0PME9), groEL2 (A0PNL7)
- Mycobacterium xenopi: groEL (Q50852)
- Mycobacteroides chelonae (Mycobacterium chelonae): groEL (Q49093)
- Mycolicibacter nonchromogenicus (Mycobacterium nonchromogenicum): groEL (Q50255)
- Mycolicibacterium agri (Mycobacterium agri): groEL (Q48883)
- Mycolicibacterium chitae (Mycobacterium chitae): groEL (Q49025)
- Mycolicibacterium fallax (Mycobacterium fallax): groEL (Q49155)
- Mycolicibacterium fortuitum (Mycobacterium fortuitum): groEL (Q49160)
- Mycolicibacterium gilvum (strain PYR-GCK) (Mycobacterium gilvum (strain PYR-GCK)): groEL1 (A4TEN6), groEL2 (A4T2X3)
- Mycolicibacterium paratuberculosis (strain ATCC BAA-968 / K-10) (Mycobacterium paratuberculosis): groEL1 (P60545), groEL2 (P42384)
- Mycolicibacterium phlei (Mycobacterium phlei): groEL (Q50270)
- Mycolicibacterium pulveris (Mycobacterium pulveris): groEL (Q50271)
- Mycolicibacterium rhodesiae (Mycobacterium rhodesiae): groEL (Q50373)
- Mycolicibacterium smegmatis (Mycobacterium smegmatis): groEL (P80673)
- Mycolicibacterium smegmatis (strain ATCC 700084 / mc(2)155) (Mycobacterium smegmatis): groEL1 (A0QSS4), groEL2 (A0QQU5)
- Mycolicibacterium vaccae (Mycobacterium vaccae): groEL (Q50827)
- Mycolicibacterium vanbaalenii (strain DSM 7251 / JCM 13017 / BCRC 16820 / KCTC 9966 / NRRL B-24157 / PYR-1) (Mycobacterium vanbaalenii): groEL1 (A1T577), groEL2 (A1T352)
- Mycoplasmoides gallisepticum (strain R(low / passage 15 / clone 2)) (Mycoplasma gallisepticum): groEL (Q7MBB2)
- Mycoplasmoides genitalium (strain ATCC 33530 / DSM 19775 / NCTC 10195 / G37) (Mycoplasma genitalium): groEL (P47632)
- Mycoplasmoides pneumoniae (strain ATCC 29342 / M129 / Subtype 1) (Mycoplasma pneumoniae): groEL (P78012)
- Myxococcus xanthus (strain DK1622): groEL1 (Q1D3Y5), groEL2 (Q1D2S1)
- Natranaerobius thermophilus (strain ATCC BAA-1301 / DSM 18059 / JW/NM-WN-LF): groEL (B2A5V3)
- Nautilia profundicola (strain ATCC BAA-1463 / DSM 18972 / AmH): groEL (B9L698)
- Neisseria flavescens: groEL (P48215)
- Neisseria gonorrhoeae: groEL (P29842)
- Neisseria gonorrhoeae (strain ATCC 700825 / FA 1090): groEL (Q5F541)
- Neisseria gonorrhoeae (strain NCCP11945): groEL (B4RRA1)
- Neisseria meningitidis serogroup A / serotype 4A (strain DSM 15465 / Z2491): groEL (P57006)
- Neisseria meningitidis serogroup B (strain ATCC BAA-335 / MC58): groEL (P42385)
- Neisseria meningitidis serogroup C (strain 053442): groEL (A9M0Q6)
- Neisseria meningitidis serogroup C / serotype 2a (strain ATCC 700532 / DSM 15464 / FAM18): groEL (A1KW52)
- Neorickettsia risticii (Ehrlichia risticii): groEL (P48214)
- Nitratidesulfovibrio vulgaris (strain ATCC 29579 / DSM 644 / CCUG 34227 / NCIMB 8303 / VKM B-1760 / Hildenborough) (Desulfovibrio vulgaris): groEL (Q72AL6)
- Nitratidesulfovibrio vulgaris (strain DP4) (Desulfovibrio vulgaris): groEL (A1VCQ0)
- Nitratidesulfovibrio vulgaris (strain DSM 19637 / Miyazaki F) (Desulfovibrio vulgaris): groEL (B8DJC4)
- Nitratiruptor sp. (strain SB155-2): groEL (A6Q2B4)
- Nitrobacter hamburgensis (strain DSM 10229 / NCIMB 13809 / X14): groEL1 (Q1QP32), groEL2 (Q1QK71), groEL3 (Q1QIL6)
- Nitrobacter winogradskyi (strain ATCC 25391 / DSM 10237 / CIP 104748 / NCIMB 11846 / Nb-255): groEL1 (Q3SQS3), groEL2 (Q3SQJ5), groEL3 (Q3SPG4)
- Nitrosococcus oceani (strain ATCC 19707 / BCRC 17464 / JCM 30415 / NCIMB 11848 / C-107): groEL (Q3J729)
- Nitrosomonas europaea (strain ATCC 19718 / CIP 103999 / KCTC 2705 / NBRC 14298): groEL (Q82Y60)
- Nitrosomonas eutropha (strain DSM 101675 / C91 / Nm57): groEL (Q0AJH9)
- Nitrosospira multiformis (strain ATCC 25196 / NCIMB 11849 / C 71): groEL (Q2Y6I6)
- Nocardia asteroides: groEL (Q9AFC5)
- Nocardia farcinica (strain IFM 10152): groEL1 (Q5Z1F9), groEL2 (Q9AFA6)
- Nocardioides sp. (strain ATCC BAA-499 / JS614): groEL1 (A1SMW1), groEL2 (A1SNU4)
- Nostoc sp. (strain PCC 7120 / SAG 25.82 / UTEX 2576): groEL1 (Q8YQZ8), groEL2 (Q8YVS8)
- Novosphingobium aromaticivorans (strain ATCC 700278 / DSM 12444 / CCUG 56034 / CIP 105152 / NBRC 16084 / F199): groEL (Q2G2Z4)
- Oceanobacillus iheyensis (strain DSM 14371 / CIP 107618 / JCM 11309 / KCTC 3954 / HTE831): groEL (Q8CXL3)
- Oenococcus oeni (strain ATCC BAA-331 / PSU-1): groEL (Q04E64)
- Oleidesulfovibrio alaskensis (strain ATCC BAA-1058 / DSM 17464 / G20) (Desulfovibrio alaskensis): groEL (Q30YH6)
- Oleispira antarctica: groEL (Q8KM30)
- Onion yellows phytoplasma (strain OY-M): groEL (Q6YR94)
- Orientia tsutsugamushi (Rickettsia tsutsugamushi): groEL (P16625)
- Orientia tsutsugamushi (strain Boryong) (Rickettsia tsutsugamushi): groEL (A5CDL9)
- Orientia tsutsugamushi (strain Ikeda) (Rickettsia tsutsugamushi): groEL (B3CQ26)
- Paenarthrobacter aurescens (strain TC1): groEL1 (A1R3H9), groEL2 (A1R8M1)
- Pantoea ananas (Erwinia uredovora): groEL (O66218)
- Parabacteroides distasonis (strain ATCC 8503 / DSM 20701 / CIP 104284 / JCM 5825 / NCTC 11152): groEL (A6LIG0)
- Paraburkholderia phymatum (strain DSM 17167 / CIP 108236 / LMG 21445 / STM815) (Burkholderia phymatum): groEL (B2JFE0)
- Paraburkholderia phytofirmans (strain DSM 17436 / LMG 22146 / PsJN) (Burkholderia phytofirmans): groEL (B2T0I0)
- Paraburkholderia xenovorans (strain LB400): groEL1 (Q144Q6), groEL2 (Q13ZW7), groEL4 (Q13NE4), groEL5 (Q13IM9)
- Paracidovorax citrulli (strain AAC00-1) (Acidovorax citrulli): groEL (A1TKQ5)
- Paracoccus denitrificans: groEL (Q9Z462)
- Paracoccus denitrificans (strain Pd 1222): groEL1 (A1B877)
- Parageobacillus thermoglucosidasius (Geobacillus thermoglucosidasius): groEL (Q8VV84)
- Paramagnetospirillum magneticum (strain ATCC 700264 / AMB-1) (Magnetospirillum magneticum): groEL (Q2WAW8)
- Parascardovia denticolens (Bifidobacterium denticolens): groEL (Q9KI71)
- Parasynechococcus marenigrum (strain WH8102): groEL1 (Q7TTX1), groEL2 (Q7TTT6)
- Parvibaculum lavamentivorans (strain DS-1 / DSM 13023 / NCIMB 13966): groEL (A7HQQ0)
- Pasteurella multocida (strain Pm70): groEL (Q59687)
- Pectobacterium atrosepticum (strain SCRI 1043 / ATCC BAA-672) (Erwinia carotovora subsp. atroseptica): groEL (Q6D9J0)
- Pectobacterium carotovorum subsp. carotovorum (Erwinia carotovora subsp. carotovora): groEL (O66220)
- Pectobacterium carotovorum subsp. carotovorum (strain PC1): groEL (C6DKC7)
- Pediococcus pentosaceus (strain ATCC 25745 / CCUG 21536 / LMG 10740 / 183-1w): groEL (Q03H05)
- Pelagibacter ubique (strain HTCC1062): groEL (Q4FPA5)
- Pelobacter propionicus (strain DSM 2379 / NBRC 103807 / OttBd1): groEL (A1AST1)
- Pelodictyon phaeoclathratiforme (strain DSM 5477 / BU-1): groEL (B4SEN1)
- Pelotomaculum thermopropionicum (strain DSM 13744 / JCM 10971 / SI): groEL (A5CZ03)
- Petrotoga mobilis (strain DSM 10674 / SJ95): groEL (A9BHK4)
- Phaeodactylum tricornutum (strain CCAP 1055/1): groEL (A0T0H6)
- Phocaeicola vulgatus (strain ATCC 8482 / DSM 1447 / JCM 5826 / CCUG 4940 / NBRC 14291 / NCTC 11154) (Bacteroides vulgatus): groEL (A6KXA0)
- Photobacterium profundum (strain SS9): groEL (Q6LM06)
- Photorhabdus laumondii subsp. laumondii (strain DSM 15139 / CIP 105565 / TT01) (Photorhabdus luminescens subsp. laumondii): groEL (Q7MAZ7)
- Pluralibacter gergoviae (Enterobacter gergoviae): groEL (O66194)
- Polaromonas naphthalenivorans (strain CJ2): groEL1 (A1VJ84), groEL2 (A1VJZ8)
- Polaromonas sp. (strain JS666 / ATCC BAA-500): groEL (Q12FH7)
- Polynucleobacter asymbioticus (strain DSM 18221 / CIP 109841 / QLW-P1DMWA-1) (Polynucleobacter necessarius subsp. asymbioticus): groEL (A4SZV4)
- Polynucleobacter necessarius subsp. necessarius (strain STIR1): groEL (B1XRX1)
- Pongo abelii (Sumatran orangutan) (Pongo pygmaeus abelii): HSPD1 (Q5NVM5)
- Porphyra purpurea (Red seaweed) (Ulva purpurea): groEL (P51349)
- Porphyromonas gingivalis (strain ATCC 33277 / DSM 20709 / CIP 103683 / JCM 12257 / NCTC 11834 / 2561): groEL (B2RKS6)
- Porphyromonas gingivalis (strain ATCC BAA-308 / W83): groEL (P42375)
- Prochlorococcus marinus (strain AS9601): groEL1 (A2BPT4), groEL2 (A2BT10)
- Prochlorococcus marinus (strain MIT 9215): groEL1 (A8G3G6), groEL2 (A8G6T6)
- Prochlorococcus marinus (strain MIT 9301): groEL1 (A3PBH4), groEL2 (A3PES4)
- Prochlorococcus marinus (strain MIT 9303): groEL1 (A2C6Z6), groEL2 (A2C7E2)
- Prochlorococcus marinus (strain MIT 9312): groEL1 (Q31C83), groEL2 (Q318V6)
- Prochlorococcus marinus (strain MIT 9313): groEL1 (Q7V643), groEL2 (Q7TUS4)
- Prochlorococcus marinus (strain MIT 9515): groEL1 (A2BVB2), groEL2 (A2BYG1)
- Prochlorococcus marinus (strain NATL1A): groEL1 (A2C0Q8), groEL2 (A2C4I2)
- Prochlorococcus marinus (strain NATL2A): groEL1 (Q46J70), groEL2 (Q46GW7)
- Prochlorococcus marinus (strain SARG / CCMP1375 / SS120): groEL1 (Q7TVA6), groEL2 (Q7TV93)
- Prochlorococcus marinus subsp. pastoris (strain CCMP1986 / NIES-2087 / MED4): groEL1 (Q7V2M3), groEL2 (Q7TU44)
- Prosthecochloris aestuarii (strain DSM 271 / SK 413): groEL (B4S6H2)
- Proteus mirabilis (strain HI4320): groEL (B4EXE2)
- Protochlamydia amoebophila (strain UWE25): groEL1 (Q6MF95), groEL2 (Q6MBZ5), groEL3 (Q6MBR6)
- Pseudoalteromonas atlantica (strain T6c / ATCC BAA-1087): groEL (Q15PD3)
- Pseudoalteromonas translucida (strain TAC 125): groEL (Q9XAU7)
- Pseudomonas aeruginosa (strain ATCC 15692 / DSM 22644 / CIP 104116 / JCM 14847 / LMG 12228 / 1C / PRS 101 / PAO1): groEL (P30718)
- Pseudomonas aeruginosa (strain LESB58): groEL (B7UZG3)
- Pseudomonas aeruginosa (strain UCBPP-PA14): groEL (Q02H55)
- Pseudomonas entomophila (strain DSM 28517 / CCUG 61470 / CECT 7985 / L48): groEL (Q1I5E2)
- Pseudomonas fluorescens (strain ATCC BAA-477 / NRRL B-23932 / Pf-5): groEL (Q4K764)
- Pseudomonas fluorescens (strain Pf0-1): groEL (Q3K7L6)
- Pseudomonas fluorescens (strain SBW25): groEL (C3K1A0)
- Pseudomonas paraeruginosa (strain DSM 24068 / PA7) (Pseudomonas aeruginosa (strain PA7)): groEL (A6VB57)
- Pseudomonas putida (Arthrobacter siderocapsulatus): groEL (P48216)
- Pseudomonas putida (strain ATCC 47054 / DSM 6125 / CFBP 8728 / NCIMB 11950 / KT2440): groEL (Q88N55)
- Pseudomonas putida (strain ATCC 700007 / DSM 6899 / JCM 31910 / BCRC 17059 / LMG 24140 / F1): groEL (A5W8M6)
- Pseudomonas putida (strain GB-1): groEL (B0KFQ2)
- Pseudomonas putida (strain W619): groEL (B1J3K5)
- Pseudomonas savastanoi pv. phaseolicola (strain 1448A / Race 6) (Pseudomonas syringae pv. phaseolicola (strain 1448A / Race 6)): groEL (Q48EI5)
- Pseudomonas syringae pv. syringae (strain B728a): groEL (Q4ZP20)
- Pseudomonas syringae pv. tomato (strain ATCC BAA-871 / DC3000): groEL (Q87X14)
- Pseudothermotoga lettingae (strain ATCC BAA-301 / DSM 14385 / NBRC 107922 / TMO) (Thermotoga lettingae): groEL (A8F401)
- Psychrobacter arcticus (strain DSM 17307 / VKM B-2377 / 273-4): groEL (Q4FU94)
- Psychrobacter cryohalolentis (strain ATCC BAA-1226 / DSM 17306 / VKM B-2378 / K5): groEL (Q1QDC9)
- Psychrobacter sp. (strain PRwf-1): groEL (A5WD52)
- Psychromonas ingrahamii (strain DSM 17664 / CCUG 51855 / 37): groEL1 (A1ST72), groEL2 (A1SXK4), groEL3 (A1SYD3)
- Pyrococcus abyssi (strain GE5 / Orsay): ths (Q9V2Q7)
- Pyrococcus horikoshii (strain ATCC 700860 / DSM 12428 / JCM 9974 / NBRC 100139 / OT-3): ths (O57762)
- Pyropia yezoensis (Susabi-nori) (Porphyra yezoensis): groEL (Q1XDD8)
- Ralstonia nicotianae (strain ATCC BAA-1114 / GMI1000) (Ralstonia solanacearum): groEL (Q8Y1P8)
- Rattus norvegicus (Rat): Hspd1 (P63039)
- Renibacterium salmoninarum (strain ATCC 33209 / DSM 20767 / JCM 11484 / NBRC 15589 / NCIMB 2235): groEL1 (A9WMA0), groEL2 (A9WN14)
- Rhizobium etli (strain ATCC 51251 / DSM 11541 / JCM 21823 / NBRC 15573 / CFN 42): groEL1 (Q2KBZ7), groEL2 (Q2KAU2), groEL3 (Q2KAR0), groEL4 (Q2JYW6)
- Rhizobium johnstonii (strain DSM 114642 / LMG 32736 / 3841) (Rhizobium leguminosarum bv. viciae): groEL1 (Q1MKX4), groEL2 (Q1MJF2), groEL3 (Q1M3H2)
- Rhizobium leguminosarum: groEL2 (Q9L691), groEL3 (Q9L690)
- Rhizobium leguminosarum bv. trifolii (strain WSM2304): groEL (B5ZRD6)
- Rhizobium leguminosarum bv. viciae: groEL (P34939)
- Rhizobium meliloti (strain 1021) (Ensifer meliloti) (Sinorhizobium meliloti): groEL1 (P35469), groEL2 (P35470), groEL3 (Q930Y0), groEL4 (Q92ZQ4), groEL5 (P35471)
- Rhizorhabdus wittichii (strain DSM 6014 / CCUG 31198 / JCM 15750 / NBRC 105917 / EY 4224 / RW1) (Sphingomonas wittichii): groEL (A5VBQ6)
- Rhodobacter capsulatus (Rhodopseudomonas capsulata): groEL (P95678)
- Rhodococcus hoagii (Prescottella equi): groEL (Q93QI2)
- Rhodococcus jostii (strain RHA1): groEL1 (Q0SET3), groEL2 (Q0S3B9)
- Rhodomonas salina (Pyrenomonas salina): groEL (P46224)
- Rhodopirellula baltica (strain DSM 10527 / NCIMB 13988 / SH1): groEL1 (Q7UM99), groEL2 (Q7UM97), groEL3 (Q7TTY9)
- Rhodopseudomonas palustris: groEL (Q93MH1)
- Rhodopseudomonas palustris (strain ATCC BAA-98 / CGA009): groEL1 (P60364), groEL2 (P60365)
- Rhodopseudomonas palustris (strain BisA53): groEL1 (Q07TB7), groEL2 (Q07PA9)
- Rhodopseudomonas palustris (strain BisB18): groEL1 (Q212H2), groEL2 (Q20X88)
- Rhodopseudomonas palustris (strain BisB5): groEL1 (Q138M7), groEL2 (Q130Z3)
- Rhodopseudomonas palustris (strain HaA2): groEL1 (Q2IZ16), groEL2 (Q2IV30)
- Rhodospirillum centenum (strain ATCC 51521 / SW): groEL (B6IU98)
- Rhodospirillum rubrum (strain ATCC 11170 / ATH 1.1.1 / DSM 467 / LMG 4362 / NCIMB 8255 / S1): groEL1 (Q2RY28), groEL2 (Q2RWV4)
- Rhodothermus marinus (Rhodothermus obamensis): groEL (Q9XCA9)
- Rickettsia africae (strain ESF-5): groEL (C3PP72)
- Rickettsia akari (strain Hartford): groEL (A8GPB6)
- Rickettsia bellii (strain OSU 85-389): groEL (A8GW07)
- Rickettsia bellii (strain RML369-C): groEL (Q1RIZ3)
- Rickettsia canadensis (strain McKiel): groEL (A8EY36)
- Rickettsia conorii (strain ATCC VR-613 / Malish 7): groEL (Q92H04)
- Rickettsia felis (strain ATCC VR-1525 / URRWXCal2) (Rickettsia azadi): groEL (Q4UMF2)
- Rickettsia massiliae (strain Mtu5): groEL (A8F2B5)
- Rickettsia peacockii (strain Rustic): groEL (C4K2T9)
- Rickettsia prowazekii (strain Madrid E): groEL (Q9ZCT7)
- Rickettsia rickettsii: groEL (O34198)
- Rickettsia rickettsii (strain Iowa): groEL (B0BUM0)
- Rickettsia rickettsii (strain Sheila Smith): groEL (A8GT30)
- Rickettsia typhi (strain ATCC VR-144 / Wilmington): groEL (O85754)
- Roseiflexus castenholzii (strain DSM 13941 / HLO8): groEL1 (A7NIK8), groEL2 (A7NMS9)
- Roseiflexus sp. (strain RS-1): groEL1 (A5US83), groEL2 (A5V0S2)
- Roseobacter denitrificans (strain ATCC 33942 / OCh 114) (Erythrobacter sp. (strain OCh 114)) (Roseobacter denitrificans): groEL1 (Q16C40), groEL2 (Q162U5)
- Rubrobacter xylanophilus (strain DSM 9941 / JCM 11954 / NBRC 16129 / PRD-1): groEL (Q1AXU6)
- Ruegeria pomeroyi (strain ATCC 700808 / DSM 15171 / DSS-3) (Silicibacter pomeroyi): groEL (Q5LV15)
- Ruegeria sp. (strain TM1040) (Silicibacter sp.): groEL (Q1GJ36)
- Ruminiclostridium cellulolyticum (strain ATCC 35319 / DSM 5812 / JCM 6584 / H10) (Clostridium cellulolyticum): groEL (B8I5W0)
- Ruthia magnifica subsp. Calyptogena magnifica: groEL (A1AWK7)
- Saccharolobus shibatae (strain ATCC 51178 / DSM 5389 / JCM 8931 / NBRC 15437 / B12) (Sulfolobus shibatae): thsA (P46219), thsB (P28488), thsC (Q9HH21)
- Saccharolobus solfataricus (strain ATCC 35092 / DSM 1617 / JCM 11322 / P2) (Sulfolobus solfataricus): thsA (Q9V2S9), thsB (Q9V2T8), thsC (Q9V2T7)
- Saccharophagus degradans (strain 2-40 / ATCC 43961 / DSM 17024): groEL (Q21MD3)
- Saccharopolyspora erythraea (strain ATCC 11635 / DSM 40517 / JCM 4748 / NBRC 13426 / NCIMB 8594 / NRRL 2338): groEL1 (A4F749), groEL2 (A4FPA5)
- Salinibacter ruber (strain DSM 13855 / M31): groEL1 (Q2S5Z8), groEL2 (Q2S0Q3)
- Salinispora arenicola (strain CNS-205): groEL1 (A8LYN0), groEL2 (A8M497)
- Salinispora tropica (strain ATCC BAA-916 / DSM 44818 / JCM 13857 / NBRC 105044 / CNB-440): groEL1 (A4X1K4), groEL2 (A4XBH2)
- Salmonella agona (strain SL483): groEL (B5F2L0)
- Salmonella arizonae (strain ATCC BAA-731 / CDC346-86 / RSK2980): groEL (A9MFR9)
- Salmonella choleraesuis (strain SC-B67): groEL (Q57GP7)
- Salmonella dublin (strain CT_02021853): groEL (B5FRK2)
- Salmonella enteritidis PT4 (strain P125109): groEL (B5R005)
- Salmonella gallinarum (strain 287/91 / NCTC 13346): groEL (B5R991)
- Salmonella heidelberg (strain SL476): groEL (B4TF80)
- Salmonella paratyphi A (strain AKU_12601): groEL (B5BKF4)
- Salmonella paratyphi A (strain ATCC 9150 / SARB42): groEL (Q5PL62)
- Salmonella paratyphi B (strain ATCC BAA-1250 / SPB7): groEL (A9N3Z7)
- Salmonella paratyphi C (strain RKS4594): groEL (C0Q6A2)
- Salmonella schwarzengrund (strain CVM19633): groEL (B4TSC6)
- Salmonella typhi: groEL (P0A1D4)
- Salmonella typhimurium (strain LT2 / SGSC1412 / ATCC 700720): groEL (P0A1D3)
- Scardovia inopinata (Bifidobacterium inopinatum): groEL (Q9EY76)
- Serratia ficaria: groEL (O66204)
- Serratia marcescens: groEL (O66206)
- Serratia proteamaculans (strain 568): groEL (A8G8S7)
- Serratia rubidaea (Serratia marinorubra): groEL (O66202)
- Shewanella amazonensis (strain ATCC BAA-1098 / SB2B): groEL (A1SAC0)
- Shewanella baltica (strain OS155 / ATCC BAA-1091): groEL (A3D8W9)
- Shewanella baltica (strain OS185): groEL (A6WJ17)
- Shewanella denitrificans (strain OS217 / ATCC BAA-1090 / DSM 15013): groEL (Q12S61)
- Shewanella frigidimarina (strain NCIMB 400): groEL (Q07WX7)
- Shewanella halifaxensis (strain HAW-EB4): groEL (B0TVL3)
- Shewanella loihica (strain ATCC BAA-1088 / PV-4): groEL (A3QA46)
- Shewanella oneidensis (strain ATCC 700550 / JCM 31522 / CIP 106686 / LMG 19005 / NCIMB 14063 / MR-1): groEL (Q8CX48)
- Shewanella pealeana (strain ATCC 700345 / ANG-SQ1): groEL (A8H8W3)
- Shewanella piezotolerans (strain WP3 / JCM 13877): groEL (B8CID3)
- Shewanella putrefaciens (strain CN-32 / ATCC BAA-453): groEL (A4Y398)
- Shewanella sediminis (strain HAW-EB3): groEL (A8FQY1)
- Shewanella sp. (strain ANA-3): groEL (A0L170)
- Shewanella sp. (strain MR-4): groEL (Q0HEQ4)
- Shewanella sp. (strain MR-7): groEL (Q0HZ97)
- Shewanella sp. (strain W3-18-1): groEL (A1RNN6)
- Shewanella woodyi (strain ATCC 51908 / MS32): groEL (B1KIR6)
- Shigella boydii serotype 18 (strain CDC 3083-94 / BS512): groEL (B2TY18)
- Shigella boydii serotype 4 (strain Sb227): groEL (Q31T78)
- Shigella dysenteriae serotype 1 (strain Sd197): groEL (Q328C4)
- Shigella flexneri: groEL (P0A6F8)
- Shigella flexneri serotype 5b (strain 8401): groEL (Q0SXD6)
- Shigella sonnei (strain Ss046): groEL (Q3YUJ7)
- Shouchella clausii (strain KSM-K16) (Alkalihalobacillus clausii): groEL (Q5WJN4)
- Sinorhizobium fredii (strain NBRC 101917 / NGR234): groEL1 (Q6W163), groEL2 (Q6W1D5)
- Sinorhizobium medicae (strain WSM419) (Ensifer medicae): groEL1 (A6U6I5), groEL2 (A6U7N0), groEL3 (A6U901), groEL4 (A6UH06), groEL5 (A6UM48)
- Sodalis glossinidius: groEL (P0C193)
- Sodalis glossinidius (strain morsitans): groEL (Q2NW94)
- Solibacter usitatus (strain Ellin6076): groEL (Q01RQ2)
- Solidesulfovibrio magneticus (strain ATCC 700980 / DSM 13731 / RS-1) (Desulfovibrio magneticus): groEL (C4XGI2)
- Sorangium cellulosum (strain So ce56) (Polyangium cellulosum (strain So ce56)): groEL1 (A9GB11), groEL2 (A9GBQ2)
- Sphingopyxis alaskensis (strain DSM 13593 / LMG 18877 / RB2256) (Sphingomonas alaskensis): groEL1 (Q1GVZ9), groEL2 (Q1GRD4)
- Staphylococcus aureus: groEL (Q08854)
- Staphylococcus aureus (strain COL): groEL (Q5HEH2)
- Staphylococcus aureus (strain JH1): groEL (A6U3B5)
- Staphylococcus aureus (strain JH9): groEL (A5IUH6)
- Staphylococcus aureus (strain MRSA252): groEL (Q6GF43)
- Staphylococcus aureus (strain MSSA476): groEL (Q6G7S8)
- Staphylococcus aureus (strain MW2): groEL (P63767)
- Staphylococcus aureus (strain Mu3 / ATCC 700698): groEL (A7X4J1)
- Staphylococcus aureus (strain Mu50 / ATCC 700699): groEL (P63766)
- Staphylococcus aureus (strain N315): groEL (P99083)
- Staphylococcus aureus (strain NCTC 8325 / PS 47): groEL (Q2FWN4)
- Staphylococcus aureus (strain Newman): groEL (A6QIM7)
- Staphylococcus aureus (strain USA300 / TCH1516): groEL (A8Z4T2)
- Staphylococcus aureus (strain USA300): groEL (Q2FF95)
- Staphylococcus aureus (strain bovine RF122 / ET3-1): groEL (Q2YUD8)
- Staphylococcus carnosus (strain TM300): groEL (B9DMM2)
- Staphylococcus epidermidis: groEL (P0C0N6)
- Staphylococcus epidermidis (strain ATCC 12228 / FDA PCI 1200): groEL (P0C0N7)
- Staphylococcus epidermidis (strain ATCC 35984 / DSM 28319 / BCRC 17069 / CCUG 31568 / BM 3577 / RP62A): groEL (Q5HMZ1)
- Staphylococcus haemolyticus (strain JCSC1435): groEL (Q4L7R4)
- Staphylococcus saprophyticus subsp. saprophyticus (strain ATCC 15305 / DSM 20229 / NCIMB 8711 / NCTC 7292 / S-41): groEL (Q49YY5)
- Stenotrophomonas maltophilia (Pseudomonas maltophilia) (Xanthomonas maltophilia): groEL (P95800)
- Stenotrophomonas maltophilia (strain K279a): groEL (B2FIU9)
- Stenotrophomonas maltophilia (strain R551-3): groEL (B4SKL8)
- Streptococcus agalactiae: groEL (Q9AME7)
- Streptococcus agalactiae serotype III (strain NEM316): groEL (Q8CX22)
- Streptococcus agalactiae serotype Ia (strain ATCC 27591 / A909 / CDC SS700): groEL (Q3JYQ0)
- Streptococcus agalactiae serotype V (strain ATCC BAA-611 / 2603 V/R): groEL (Q8CX00)
- Streptococcus anginosus: groEL (Q8KJ20)
- Streptococcus constellatus: groEL (Q8KJ18)
- Streptococcus equi subsp. equi (strain 4047): groEL (C0M7S3)
- Streptococcus equi subsp. zooepidemicus (strain H70): groEL (C0MES3)
- Streptococcus equi subsp. zooepidemicus (strain MGCS10565): groEL (B4U081)
- Streptococcus gordonii: groEL (Q8VT58)
- Streptococcus gordonii (strain Challis / ATCC 35105 / BCRC 15272 / CH1 / DL1 / V288): groEL (A8AZE1)
- Streptococcus mutans serotype c (strain ATCC 700610 / UA159): groEL (Q8CWW6)
- Streptococcus pneumoniae (strain 70585): groEL (C1C9H6)
- Streptococcus pneumoniae (strain ATCC 700669 / Spain 23F-1): groEL (B8ZNK9)
- Streptococcus pneumoniae (strain ATCC BAA-255 / R6): groEL (P0A336)
- Streptococcus pneumoniae (strain CGSP14): groEL (B2ILZ5)
- Streptococcus pneumoniae (strain Hungary19A-6): groEL (B1I8B2)
- Streptococcus pneumoniae (strain JJA): groEL (C1CGD7)
- Streptococcus pneumoniae (strain P1031): groEL (C1CML7)
- Streptococcus pneumoniae (strain Taiwan19F-14): groEL (C1CTD6)
- Streptococcus pneumoniae serotype 19F (strain G54): groEL (B5E223)
- Streptococcus pneumoniae serotype 2 (strain D39 / NCTC 7466): groEL (Q04IQ3)
- Streptococcus pneumoniae serotype 4 (strain ATCC BAA-334 / TIGR4): groEL (P0A335)
- Streptococcus pyogenes serotype M1: groEL (P69883)
- Streptococcus pyogenes serotype M12 (strain MGAS2096): groEL (Q1J9G4)
- Streptococcus pyogenes serotype M12 (strain MGAS9429): groEL (Q1JJL5)
- Streptococcus pyogenes serotype M18 (strain MGAS8232): groEL (Q8NZ56)
- Streptococcus pyogenes serotype M2 (strain MGAS10270): groEL (Q1JEL5)
- Streptococcus pyogenes serotype M28 (strain MGAS6180): groEL (Q48R03)
- Streptococcus pyogenes serotype M3 (strain ATCC BAA-595 / MGAS315): groEL (P0DA22)
- Streptococcus pyogenes serotype M3 (strain SSI-1): groEL (P0DA23)
- Streptococcus pyogenes serotype M4 (strain MGAS10750): groEL (Q1J4D1)
- Streptococcus pyogenes serotype M49 (strain NZ131): groEL (B5XIW7)
- Streptococcus pyogenes serotype M5 (strain Manfredo): groEL (A2RGR1)
- Streptococcus pyogenes serotype M6 (strain ATCC BAA-946 / MGAS10394): groEL (Q5X9L8)
- Streptococcus sanguinis: groEL (Q8KJ16)
- Streptococcus sanguinis (strain SK36): groEL (A3CKI1)
- Streptococcus thermophilus (strain ATCC BAA-250 / LMG 18311): groEL (Q5M670)
- Streptococcus thermophilus (strain ATCC BAA-491 / LMD-9): groEL (Q03MK3)
- Streptococcus thermophilus (strain CNRZ 1066): groEL (Q5M1M9)
- Streptococcus uberis (strain ATCC BAA-854 / 0140J): groEL (B9DW28)
- Streptomyces albus G: groEL1 (Q00767), groEL2 (Q00768)
- Streptomyces avermitilis (strain ATCC 31267 / DSM 46492 / JCM 5070 / NBRC 14893 / NCIMB 12804 / NRRL 8165 / MA-4680): groEL1 (Q82DI5), groEL2 (Q82GG6)
- Streptomyces coelicolor (strain ATCC BAA-471 / A3(2) / M145): groEL1 (P40171), groEL2 (Q9KXU5)
- Streptomyces lividans: groEL1 (O33659), groEL2 (O33658)
- Stutzerimonas stutzeri (Pseudomonas stutzeri): groEL (O33500)
- Stutzerimonas stutzeri (strain A1501) (Pseudomonas stutzeri): groEL (A4VP82)
- Sulfolobus acidocaldarius (strain ATCC 33909 / DSM 639 / JCM 8929 / NBRC 15157 / NCIMB 11770): thsA (Q9V2T5), thsB (Q9V2T4)
- Sulfurihydrogenibium sp. (strain YO3AOP1): groEL (B2V8F1)
- Sulfurimonas denitrificans (strain ATCC 33889 / DSM 1251) (Thiomicrospira denitrificans (strain ATCC 33889 / DSM 1251)): groEL (Q30SX1)
- Sulfurisphaera tokodaii (strain DSM 16993 / JCM 10545 / NBRC 100140 / 7) (Sulfolobus tokodaii): thsA (O24734), thsB (O24735)
- Sulfurovum sp. (strain NBC37-1): groEL (A6QBP8)
- Symbiobacterium thermophilum (strain DSM 24528 / JCM 14929 / IAM 14863 / T): groEL (Q67KB8)
- Synechococcus elongatus (strain ATCC 33912 / PCC 7942 / FACHB-805) (Anacystis nidulans R2): groEL (P22879)
- Synechococcus sp. (strain ATCC 27144 / PCC 6301 / SAUG 1402/1) (Anacystis nidulans): groEL1 (P12834), groEL2 (Q5N3T6)
- Synechococcus sp. (strain CC9311): groEL1 (Q0I885), groEL2 (Q0I7U3)
- Synechococcus sp. (strain CC9605): groEL1 (Q3ALZ3), groEL2 (Q3AHM4)
- Synechococcus sp. (strain CC9902): groEL1 (Q3AZK3), groEL2 (Q3AUZ9)
- Synechococcus sp. (strain JA-2-3B'a(2-13)) (Cyanobacteria bacterium Yellowstone B-Prime): groEL1 (Q2JL43), groEL2 (Q2JKV7)
- Synechococcus sp. (strain JA-3-3Ab) (Cyanobacteria bacterium Yellowstone A-Prime): groEL1 (Q2JXD4), groEL2 (Q2JUN7)
- Synechococcus sp. (strain RCC307): groEL (A5GV53)
- Synechococcus sp. (strain WH7803): groEL1 (A5GMX4), groEL2 (A5GNA9)
- Synechocystis sp. (strain ATCC 27184 / PCC 6803 / Kazusa): groEL1 (Q05972), groEL2 (P22034)
- Syntrophobacter fumaroxidans (strain DSM 10017 / MPOB): groEL1 (A0LEH2), groEL2 (A0LKS4)
- Syntrophomonas wolfei subsp. wolfei (strain DSM 2245B / Goettingen): groEL (Q0AVV1)
- Syntrophotalea carbinolica (strain DSM 2380 / NBRC 103641 / GraBd1) (Pelobacter carbinolicus): groEL (Q3A0V2)
- Syntrophus aciditrophicus (strain SB): groEL1 (Q2LPJ8), groEL2 (Q2LTG7), groEL3 (Q2LU42)
- Tannerella forsythia (Bacteroides forsythus): groEL (P81284)
- Teredinibacter turnerae (strain ATCC 39867 / T7901): groEL (C5BP08)
- Tetragenococcus halophilus (Pediococcus halophilus): groEL (Q93GT6)
- Thalassiosira pseudonana (Marine diatom) (Cyclotella nana): groEL (A0T0X0)
- Thermoanaerobacter brockii (Thermoanaerobium brockii): groEL (Q60024)
- Thermoanaerobacter pseudethanolicus (strain ATCC 33223 / 39E) (Clostridium thermohydrosulfuricum): groEL (B0KBR3)
- Thermoanaerobacter sp. (strain X514): groEL (B0K3P6)
- Thermobifida fusca (strain YX): groEL1 (Q47TE8), groEL2 (Q47LP1)
- Thermococcus kodakarensis (strain ATCC BAA-918 / JCM 12380 / KOD1) (Pyrococcus kodakaraensis (strain KOD1)): thsA (P61111), thsB (Q52500)
- Thermococcus sp. (strain JCM 11816 / KS-1): thsA (P61112), thsB (O24730)
- Thermococcus sp. (strain KS-8): thsA (O24731), thsB (O24732)
- Thermodesulfovibrio yellowstonii (strain ATCC 51303 / DSM 11347 / YP87): groEL (B5YJN3)
- Thermoplasma acidophilum (strain ATCC 25905 / DSM 1728 / JCM 9062 / NBRC 15155 / AMRC-C165): thsA (P48424), thsB (P48425)
- Thermosipho africanus (strain TCF52B): groEL (B7IFA6)
- Thermosipho melanesiensis (strain DSM 12029 / CIP 104789 / BI429): groEL (A6LJ30)
- Thermostichus vulcanus (Synechococcus vulcanus): groEL1 (O50323), groEL2 (P0A338)
- Thermosynechococcus vestitus (strain NIES-2133 / IAM M-273 / BP-1): groEL1 (Q8DMD4), groEL2 (P0A337)
- Thermotoga maritima (strain ATCC 43589 / DSM 3109 / JCM 10099 / NBRC 100826 / MSB8): groEL (Q9WYX6)
- Thermotoga neapolitana: groEL (Q9EZV1)
- Thermotoga petrophila (strain ATCC BAA-488 / DSM 13995 / JCM 10881 / RKU-1): groEL (A5IJR6)
- Thermotoga sp. (strain RQ2): groEL (B1L8Y8)
- Thermus thermophilus: groEL (P61491)
- Thermus thermophilus (strain ATCC 27634 / DSM 579 / HB8): groEL (Q5SLM2)
- Thermus thermophilus (strain ATCC BAA-163 / DSM 7039 / HB27): groEL (P61490)
- Thioalkalivibrio sulfidiphilus (strain HL-EbGR7): groEL (B8GL19)
- Thiobacillus denitrificans (strain ATCC 25259 / T1): groEL (Q3SMK1)
- Tolumonas auensis (strain DSM 9187 / NBRC 110442 / TA 4): groEL (C4LCA2)
- Tremblaya princeps: groEL (Q8KTS0)
- Treponema denticola (strain ATCC 35405 / DSM 14222 / CIP 103919 / JCM 8153 / KCTC 15104): groEL (Q73NH7)
- Treponema pallidum (strain DSM 117211 / Nichols): groEL (P23033)
- Treponema pallidum subsp. pallidum (strain SS14): groEL (B2S1X8)
- Trichlorobacter lovleyi (strain ATCC BAA-1151 / DSM 17278 / SZ) (Geobacter lovleyi): groEL (B3E8G0)
- Trichodesmium erythraeum (strain IMS101): groEL1 (Q119S1), groEL2 (Q10WQ4)
- Trichormus variabilis (strain ATCC 29413 / PCC 7937) (Anabaena variabilis): groEL1 (Q3M704), groEL2 (Q3M6L5), groEL3 (Q3M1B1)
- Trieres chinensis (Marine centric diatom) (Odontella sinensis): groEL (P49464)
- Tropheryma whipplei (Whipple's bacillus) (Tropheryma whippelii): groEL (P69204)
- Tropheryma whipplei (strain TW08/27) (Whipple's bacillus): groEL (Q83NN0)
- Tropheryma whipplei (strain Twist) (Whipple's bacillus): groEL (P69205)
- Tsukamurella paurometabola (Corynebacterium paurometabolum): groEL (Q9AFA5)
- Tsukamurella tyrosinosolvens: groEL (P97086)
- Variovorax paradoxus (strain S110): groEL (C5CPP8)
- Verminephrobacter eiseniae (strain EF01-2): groEL (A1WL05)
- Vesicomyosocius okutanii subsp. Calyptogena okutanii (strain HA): groEL (A5CWP6)
- Vibrio campbellii (strain ATCC BAA-1116): groEL (A7MX54)
- Vibrio cholerae serotype O1 (strain ATCC 39315 / El Tor Inaba N16961): groEL1 (Q9KNR7), groEL2 (Q9KLC6)
- Vibrio cholerae serotype O1 (strain ATCC 39541 / Classical Ogawa 395 / O395): groEL1 (A5F0I2), groEL2 (A5F4Y1)
- Vibrio harveyi (Beneckea harveyi): groEL1 (Q83WI8)
- Vibrio parahaemolyticus serotype O3:K6 (strain RIMD 2210633): groEL1 (Q9L7P5), groEL2 (Q87JG6)
- Vibrio vulnificus (strain CMCP6): groEL1 (Q9ALA9), groEL2 (Q8CWJ0)
- Vibrio vulnificus (strain YJ016): groEL1 (Q7M7I7), groEL2 (Q7M7I2)
- Wigglesworthia glossinidia brevipalpis: groEL (Q9ANR9)
- Wolbachia pipientis subsp. Culex pipiens (strain wPip): groEL (B3CL71)
- Wolbachia pipientis wMel: groEL (Q73I71)
- Wolbachia sp. subsp. Brugia malayi (strain TRS): groEL (Q5GST5)
- Wolbachia sp. subsp. Drosophila simulans (strain wRi): groEL (C0R2V3)
- Wolinella succinogenes (strain ATCC 29543 / DSM 1740 / CCUG 13145 / JCM 31913 / LMG 7466 / NCTC 11488 / FDC 602W) (Vibrio succinogenes): groEL (Q7MAE3)
- Xanthomonas campestris pv. campestris (strain 8004): groEL (Q4UZA7)
- Xanthomonas campestris pv. campestris (strain ATCC 33913 / DSM 3586 / NCPPB 528 / LMG 568 / P 25): groEL (Q8PD23)
- Xanthomonas campestris pv. campestris (strain B100): groEL (B0RN52)
- Xanthomonas citri pv. citri (strain 306): groEL (Q8PPZ1)
- Xanthomonas euvesicatoria pv. vesicatoria (strain 85-10) (Xanthomonas campestris pv. vesicatoria): groEL (Q3BY61)
- Xanthomonas oryzae pv. oryzae (strain KACC10331 / KXO85): groEL (Q5GUT1)
- Xanthomonas oryzae pv. oryzae (strain MAFF 311018): groEL (Q2NY29)
- Xanthomonas oryzae pv. oryzae (strain PXO99A): groEL (B2SJG4)
- Xanthomonas phaseoli pv. phaseoli (Xanthomonas campestris pv. phaseoli): groEL (Q8RIT7)
- Xylella fastidiosa (strain 9a5c): groEL (Q9PFP2)
- Xylella fastidiosa (strain M12): groEL (B0U418)
- Xylella fastidiosa (strain M23): groEL (B2I7D4)
- Xylella fastidiosa (strain Temecula1 / ATCC 700964): groEL (Q87BC0)
- Yersinia enterocolitica: groEL (P48219)
- Yersinia enterocolitica serotype O:8 / biotype 1B (strain NCTC 13174 / 8081): groEL (A1JIP3)
- Yersinia pestis: groEL (Q8ZIY3)
- Yersinia pestis (strain Pestoides F): groEL (A4TRR0)
- Yersinia pestis bv. Antiqua (strain Angola): groEL (A9QYQ1)
- Yersinia pestis bv. Antiqua (strain Antiqua): groEL (Q1C0Y0)
- Yersinia pestis bv. Antiqua (strain Nepal516): groEL (Q1CED4)
- Yersinia pseudotuberculosis serotype I (strain IP32953): groEL (Q66FD5)
- Yersinia pseudotuberculosis serotype IB (strain PB1/+): groEL (B2K1Y4)
- Yersinia pseudotuberculosis serotype O:1b (strain IP 31758): groEL (A7FN01)
- Yersinia pseudotuberculosis serotype O:3 (strain YPIII): groEL (B1JMR1)
- Zymomonas mobilis subsp. mobilis (strain ATCC 31821 / ZM4 / CP4): groEL (P48220)
